A compound

## Properties
Formula: C18H22O2
Exact mass: 270.162
Mol weight: 270.3661

This compound is 17beta-Dihydroequilin.
KEGG compound C14485

## Cross-references
CAS: 3563-27-7
PubChem: 17395485
ChEBI: 62851
NIKKAJI: J21.601A
